Organism: Escherichia coli K-12 MG1655
General function: Involved in oxidoreductase activity
Specific function: May be part of a multicomponent oxygenase involved in phenylacetyl-CoA hydroxylation

## Reactions
Phenylacetyl-CoA + Oxygen + NADPH + Hydrogen ion <=> 2-(1,2-Epoxy-1,2-dihydrophenyl)acetyl-CoA + Water + NADP

## Pathways
Microbial metabolism in diverse environments (ec01120); Phenylalanine metabolism (ec00360)

## Metabolites
2-(1,2-Epoxy-1,2-dihydrophenyl)acetyl-CoA; Hydrogen ion; NADP; NADPH; Oxygen; Phenylacetyl-CoA; Water

## Gene Ontology
Function: binding; catalytic activity; cation binding; ion binding; metal ion binding; oxidoreductase activity; transition metal ion binding
Process: metabolic process; oxidation reduction

## References
PMID 9278503, PMID 10766858, PMID 9748275, PMID 16738553

Protein: Phenylacetic acid degradation protein paaC (paaC, b1390, UniProt P76079)